Pathway: 1,2-Diphenyl substitution family
KEGG reference pathway map07112
Class: Pathway map

Compounds
  SB 218655 (C14316)
  SR 141716 (C14319)

References
  Muller G. Medicinal chemistry of target family-directed masterkeys. Drug Discov Today 8:681-91 (2003) doi:10.1016/S1359-6446(03)02781-8
  PubMed ids linked to this entry: 12927511
